rhto: Biosynthesis of unsaturated fatty acids
Organism: Rhodotorula toruloides
69 reactions and 10 genes.

1. acetyl-CoA C-acyltransferase (palmitoyl-CoA), EC 2.3.1.16
   3-oxooctadecanoyl-CoA + CoA → acetyl-CoA + palmitoyl-CoA  (peroxisome)
   Genes: RHTO_00300 or RHTO_02848 or RHTO_07118
   Note: Included by getModelFromHomology

2. acyl-CoA oxidase (hexadecanoyl-CoA), EC 1.3.3.6
   oxygen + palmitoyl-CoA → hexadec-2-enoyl-CoA + hydrogen peroxide  (peroxisome)
   Genes: RHTO_03890
   Note: Included by getModelFromHomology

3. acetyl-CoA C-acyltransferase (tetracosanoyl-CoA), EC 2.3.1.16
   3-oxohexacosanoyl-CoA + CoA → acetyl-CoA + tetracosanoyl-CoA  (peroxisome)
   Genes: RHTO_00300 or RHTO_02848 or RHTO_07118
   Note: Included by getModelFromHomology

4. acyl-CoA oxidase (tetracosanoyl-CoA), EC 1.3.3.6
   oxygen + tetracosanoyl-CoA → hydrogen peroxide + trans-tetracos-2-enoyl-CoA  (peroxisome)
   Genes: RHTO_03890
   Note: Included by getModelFromHomology

5. acetyl-CoA C-acyltransferase (myristoyl-CoA), EC 2.3.1.16
   3-oxopalmitoyl-CoA + CoA → acetyl-CoA + myristoyl-CoA  (peroxisome)
   Genes: RHTO_00300 or RHTO_02848 or RHTO_07118
   Note: Included by getModelFromHomology

6. acyl-CoA oxidase (tetradecanoyl-CoA), EC 1.3.3.6
   myristoyl-CoA + oxygen → hydrogen peroxide + trans-tetradec-2-enoyl-CoA  (peroxisome)
   Genes: RHTO_03890
   Note: Included by getModelFromHomology

7. acetyl-CoA C-acyltransferase (lauroyl-CoA), EC 2.3.1.16
   3-oxotetradecanoyl-CoA + CoA → acetyl-CoA + lauroyl-CoA  (peroxisome)
   Genes: RHTO_00300 or RHTO_02848 or RHTO_07118
   Note: Included by getModelFromHomology

8. acyl-CoA oxidase (dodecanoyl-CoA), EC 1.3.3.6
   lauroyl-CoA + oxygen → hydrogen peroxide + trans-dodec-2-enoyl-CoA  (peroxisome)
   Genes: RHTO_03890
   Note: Included by getModelFromHomology

9. acetyl-CoA C-acyltransferase (octanoyl-CoA), EC 2.3.1.16
   3-oxodecanoyl-CoA + CoA → acetyl-CoA + octanoyl-CoA  (peroxisome)
   Genes: RHTO_00300 or RHTO_02848 or RHTO_07118
   Note: Included by getModelFromHomology

10. acyl-CoA oxidase (octanoyl-CoA), EC 1.3.3.6
   octanoyl-CoA + oxygen → hydrogen peroxide + trans-oct-2-enoyl-CoA  (peroxisome)
   Genes: RHTO_03890
   Note: Included by getModelFromHomology

11. acetyl-CoA C-acyltransferase (decanoyl-CoA), EC 2.3.1.16
   3-oxolauroyl-CoA + CoA → acetyl-CoA + decanoyl-CoA  (peroxisome)
   Genes: RHTO_00300 or RHTO_02848 or RHTO_07118
   Note: Included by getModelFromHomology

12. acyl-CoA oxidase (decanoyl-CoA), EC 1.3.3.6
   decanoyl-CoA + oxygen → hydrogen peroxide + trans-dec-2-enoyl-CoA  (peroxisome)
   Genes: RHTO_03890
   Note: Included by getModelFromHomology

13. peroxisomal acyl-CoA thioesterase, EC 3.1.2.2
   decanoyl-CoA + H2O → CoA + decanoate + H+  (peroxisome)
   Genes: RHTO_01116
   Note: Identified from homology, manual curation

14. acyl-CoA oxidase (hexacosanoyl-CoA), EC 1.3.3.6
   hexacosanoyl-CoA + oxygen → hydrogen peroxide + trans-hexacos-2-enoyl-CoA  (peroxisome)
   Genes: RHTO_03890
   Note: Included by getModelFromHomology

15. elongase I (3-oxotetradecanoyl-CoA), EC 2.3.1.199
   lauroyl-CoA + malonyl-CoA + H+ → CO2 + CoA + 3-oxotetradecanoyl-CoA  (endoplasmic reticulum membrane)
   Genes: RHTO_02657
   Note: Included by getModelFromHomology

16. B-ketoacyl-CoA reductase ((S)-3-hydroxytetradecanoyl-CoA), EC 1.1.1.330
   H+ + 3-oxotetradecanoyl-CoA + NADPH → NADP(+) + (S)-3-hydroxytetradecanoyl-CoA  (endoplasmic reticulum membrane)
   Genes: RHTO_05562
   Note: Included by getModelFromHomology

17. B-hydroxyacyl-CoA dehydratase (trans-tetradec-2-enoyl-CoA), EC 4.2.1.134
   (S)-3-hydroxytetradecanoyl-CoA ⇌ H2O + trans-tetradec-2-enoyl-CoA  (endoplasmic reticulum membrane)
   Genes: RHTO_03657
   Note: Included by getModelFromHomology

18. trans-2-enoyl-CoA reductase (n-C14:0CoA), EC 1.3.1.93
   H+ + NADPH + trans-tetradec-2-enoyl-CoA → myristoyl-CoA + NADP(+)  (endoplasmic reticulum membrane)
   Genes: RHTO_05958
   Note: Included by getModelFromHomology

19. elongase I (3-oxopalmitoyl-CoA), EC 2.3.1.199
   malonyl-CoA + H+ + myristoyl-CoA → CO2 + CoA + 3-oxopalmitoyl-CoA  (endoplasmic reticulum membrane)
   Genes: RHTO_02657
   Note: Included by getModelFromHomology

20. B-ketoacyl-CoA reductase ((S)-3-hydroxypalmitoyl-CoA), EC 1.1.1.330
   H+ + 3-oxopalmitoyl-CoA + NADPH → NADP(+) + (S)-3-hydroxypalmitoyl-CoA  (endoplasmic reticulum membrane)
   Genes: RHTO_05562
   Note: Included by getModelFromHomology

21. B-hydroxyacyl-CoA dehydratase (trans-hexadec-2-enoyl-CoA), EC 4.2.1.134
   (S)-3-hydroxypalmitoyl-CoA ⇌ H2O + trans-hexadec-2-enoyl-CoA  (endoplasmic reticulum membrane)
   Genes: RHTO_03657
   Note: Included by getModelFromHomology

22. trans-2-enoyl-CoA reductase (n-C16:0CoA), EC 1.3.1.93
   H+ + NADPH + trans-hexadec-2-enoyl-CoA → palmitoyl-CoA + NADP(+)  (endoplasmic reticulum membrane)
   Genes: RHTO_05958
   Note: Included by getModelFromHomology

23. elongase II (3-oxooctadecanoyl-CoA), EC 2.3.1.199
   malonyl-CoA + H+ + palmitoyl-CoA → CO2 + CoA + 3-oxooctadecanoyl-CoA  (endoplasmic reticulum membrane)
   Genes: RHTO_02657
   Note: Included by getModelFromHomology

24. B-ketoacyl-CoA reductase (3-hydroxyoctadecanoyl-CoA), EC 1.1.1.330
   H+ + 3-oxooctadecanoyl-CoA + NADPH → NADP(+) + 3-hydroxyoctadecanoyl-CoA  (endoplasmic reticulum membrane)
   Genes: RHTO_05562
   Note: Included by getModelFromHomology

25. B-hydroxyacyl-CoA dehydratase (trans-octadec-2-enoyl-CoA), EC 4.2.1.134
   3-hydroxyoctadecanoyl-CoA ⇌ H2O + trans-octadec-2-enoyl-CoA  (endoplasmic reticulum membrane)
   Genes: RHTO_03657
   Note: Included by getModelFromHomology

26. trans-2-enoyl-CoA reductase (n-C18:0CoA), EC 1.3.1.93
   H+ + NADPH + trans-octadec-2-enoyl-CoA → stearoyl-CoA + NADP(+)  (endoplasmic reticulum membrane)
   Genes: RHTO_05958
   Note: Included by getModelFromHomology

27. elongase II or III (3-oxoicosanoyl-CoA), EC 2.3.1.199
   malonyl-CoA + H+ + stearoyl-CoA → CO2 + CoA + 3-oxoicosanoyl-CoA  (endoplasmic reticulum membrane)
   Genes: RHTO_02657
   Note: Included by getModelFromHomology

28. B-ketoacyl-CoA reductase (3-hydroxyicosanoyl-CoA), EC 1.1.1.330
   H+ + 3-oxoicosanoyl-CoA + NADPH → NADP(+) + 3-hydroxyicosanoyl-CoA  (endoplasmic reticulum membrane)
   Genes: RHTO_05562
   Note: Included by getModelFromHomology

29. B-hydroxyacyl-CoA dehydratase (trans-icos-2-enoyl-CoA), EC 4.2.1.134
   3-hydroxyicosanoyl-CoA ⇌ H2O + trans-icos-2-enoyl-CoA  (endoplasmic reticulum membrane)
   Genes: RHTO_03657
   Note: Included by getModelFromHomology

30. trans-2-enoyl-CoA reductase (n-C20:0CoA), EC 1.3.1.93
   H+ + NADPH + trans-icos-2-enoyl-CoA → icosanoyl-CoA + NADP(+)  (endoplasmic reticulum membrane)
   Genes: RHTO_05958
   Note: Included by getModelFromHomology

31. elongase II or III (3-oxodocosanoyl-CoA), EC 2.3.1.199
   malonyl-CoA + H+ + icosanoyl-CoA → CO2 + CoA + 3-oxodocosanoyl-CoA  (endoplasmic reticulum membrane)
   Genes: RHTO_02657
   Note: Included by getModelFromHomology

32. B-ketoacyl-CoA reductase (3-hydroxydocosanoyl-CoA), EC 1.1.1.330
   H+ + 3-oxodocosanoyl-CoA + NADPH → NADP(+) + 3-hydroxydocosanoyl-CoA  (endoplasmic reticulum membrane)
   Genes: RHTO_05562
   Note: Included by getModelFromHomology

33. B-hydroxyacyl-CoA dehydratase (trans-docos-2-enoyl-CoA), EC 4.2.1.134
   3-hydroxydocosanoyl-CoA ⇌ H2O + trans-docos-2-enoyl-CoA  (endoplasmic reticulum membrane)
   Genes: RHTO_03657
   Note: Included by getModelFromHomology

34. trans-2-enoyl-CoA reductase (n-C22:0CoA), EC 1.3.1.93
   H+ + NADPH + trans-docos-2-enoyl-CoA → docosanoyl-CoA + NADP(+)  (endoplasmic reticulum membrane)
   Genes: RHTO_05958
   Note: Included by getModelFromHomology

35. elongase II or III (3-oxotetracosanoyl-CoA), EC 2.3.1.199
   malonyl-CoA + H+ + docosanoyl-CoA → CO2 + CoA + 3-oxotetracosanoyl-CoA  (endoplasmic reticulum membrane)
   Genes: RHTO_02657
   Note: Included by getModelFromHomology

36. B-ketoacyl-CoA reductase (3-hydroxytetracosanoyl-CoA), EC 1.1.1.330
   H+ + 3-oxotetracosanoyl-CoA + NADPH → NADP(+) + 3-hydroxytetracosanoyl-CoA  (endoplasmic reticulum membrane)
   Genes: RHTO_05562
   Note: Included by getModelFromHomology

37. B-hydroxyacyl-CoA dehydratase (trans-tetracos-2-enoyl-CoA), EC 4.2.1.134
   3-hydroxytetracosanoyl-CoA ⇌ H2O + trans-tetracos-2-enoyl-CoA  (endoplasmic reticulum membrane)
   Genes: RHTO_03657
   Note: Included by getModelFromHomology

38. trans-2-enoyl-CoA reductase (n-C24:0CoA), EC 1.3.1.93
   H+ + NADPH + trans-tetracos-2-enoyl-CoA → tetracosanoyl-CoA + NADP(+)  (endoplasmic reticulum membrane)
   Genes: RHTO_05958
   Note: Included by getModelFromHomology

39. elongase III (3-oxohexacosanoyl-CoA), EC 2.3.1.199
   malonyl-CoA + H+ + tetracosanoyl-CoA → CO2 + CoA + 3-oxohexacosanoyl-CoA  (endoplasmic reticulum membrane)
   Genes: RHTO_02657
   Note: Included by getModelFromHomology

40. B-ketoacyl-CoA reductase ((S)-3-hydroxyhexacosanoyl-CoA), EC 1.1.1.330
   H+ + 3-oxohexacosanoyl-CoA + NADPH → NADP(+) + (S)-3-hydroxyhexacosanoyl-CoA  (endoplasmic reticulum membrane)
   Genes: RHTO_05562
   Note: Included by getModelFromHomology

41. B-hydroxyacyl-CoA dehydratase (trans-hexacos-2-enoyl-CoA), EC 4.2.1.134
   (S)-3-hydroxyhexacosanoyl-CoA ⇌ H2O + trans-hexacos-2-enoyl-CoA  (endoplasmic reticulum membrane)
   Genes: RHTO_03657
   Note: Included by getModelFromHomology

42. trans-2-enoyl-CoA reductase (n-C26:0CoA), EC 1.3.1.93
   H+ + NADPH + trans-hexacos-2-enoyl-CoA → NADP(+) + hexacosanoyl-CoA  (endoplasmic reticulum membrane)
   Genes: RHTO_05958
   Note: Included by getModelFromHomology

43. stearoyl-CoA desaturase (n-C18:0CoA -> n-C18:1CoA), ER membrane, EC 1.14.19.1
   H+ + stearoyl-CoA + oxygen + NADH → 2 H2O + NAD + oleoyl-CoA  (endoplasmic reticulum membrane)
   Genes: RHTO_03911
   Note: Included by getModelFromHomology

44. palmitoyl-CoA desaturase (n-C16:0CoA -> n-C16:1CoA), ER membrane, EC 1.14.19.1
   H+ + palmitoyl-CoA + oxygen + NADH → 2 H2O + palmitoleoyl-CoA(4-) + NAD  (endoplasmic reticulum membrane)
   Genes: RHTO_03911
   Note: Included by getModelFromHomology

45. acyl-CoA oxidase (palmitoleoyl-CoA), EC 1.3.3.6
   oxygen + palmitoleoyl-CoA(4-) → hydrogen peroxide + trans-2,cis-9-hexadecadienoyl-CoA  (peroxisome)
   Genes: RHTO_03890
   Note: Included by getModelFromHomology

46. acyl-CoA oxidase (oleoyl-CoA), EC 1.3.3.6
   oleoyl-CoA + oxygen → hydrogen peroxide + trans-2,cis-9-octadecadienoyl-CoA  (peroxisome)
   Genes: RHTO_03890
   Note: Included by getModelFromHomology

47. acetyl-CoA C-acyltransferase (acetyl-CoA), EC 2.3.1.16
   CoA + acetoacetyl-CoA → 2 acetyl-CoA  (peroxisome)
   Genes: RHTO_00300 or RHTO_02848 or RHTO_07118
   Note: Included by getModelFromHomology

48. acetyl-CoA C-acyltransferase (butanoyl-CoA), EC 2.3.1.16
   CoA + 3-oxohexanoyl-CoA → acetyl-CoA + butanoyl-CoA  (peroxisome)
   Genes: RHTO_00300 or RHTO_02848 or RHTO_07118
   Note: Included by getModelFromHomology

49. peroxisomal acyl-CoA thioesterase (4:0), EC 3.1.2.2
   H2O + butanoyl-CoA → CoA + H+ + butyrate  (peroxisome)
   Genes: RHTO_01116
   Note: Identified from homology, manual curation

50. acyl-CoA oxidase (butanoyl-CoA), EC 1.3.3.6
   oxygen + butanoyl-CoA → hydrogen peroxide + but-2-enoyl-CoA  (peroxisome)
   Genes: RHTO_03890
   Note: Included by getModelFromHomology

51. acetyl-CoA C-acyltransferase (hexanoyl-CoA), EC 2.3.1.16
   CoA + 3-oxooctanoyl-CoA → acetyl-CoA + hexanoyl-CoA  (peroxisome)
   Genes: RHTO_00300 or RHTO_02848 or RHTO_07118
   Note: Included by getModelFromHomology

52. peroxisomal acyl-CoA thioesterase (6:0), EC 3.1.2.2
   H2O + hexanoyl-CoA → CoA + H+ + hexanoate  (peroxisome)
   Genes: RHTO_01116
   Note: Identified from homology, manual curation

53. acyl-CoA oxidase (hexanoyl-CoA), EC 1.3.3.6
   oxygen + hexanoyl-CoA → hydrogen peroxide + trans-hex-2-enoyl-CoA  (peroxisome)
   Genes: RHTO_03890
   Note: Included by getModelFromHomology

54. acetyl-CoA C-acyltransferase (stearoyl-CoA), EC 2.3.1.16
   CoA + 3-oxoicosanoyl-CoA → acetyl-CoA + stearoyl-CoA  (peroxisome)
   Genes: RHTO_00300 or RHTO_02848 or RHTO_07118
   Note: Included by getModelFromHomology

55. acyl-CoA oxidase (octadecanoyl-CoA), EC 1.3.3.6
   oxygen + stearoyl-CoA → hydrogen peroxide + trans-octadec-2-enoyl-CoA  (peroxisome)
   Genes: RHTO_03890
   Note: Included by getModelFromHomology

56. acetyl-CoA C-acyltransferase (icosanoyl-CoA), EC 2.3.1.16
   CoA + 3-oxodocosanoyl-CoA → acetyl-CoA + icosanoyl-CoA  (peroxisome)
   Genes: RHTO_00300 or RHTO_02848 or RHTO_07118
   Note: Included by getModelFromHomology

57. acyl-CoA oxidase (icosanoyl-CoA), EC 1.3.3.6
   oxygen + icosanoyl-CoA → hydrogen peroxide + trans-icos-2-enoyl-CoA  (peroxisome)
   Genes: RHTO_03890
   Note: Included by getModelFromHomology

58. acetyl-CoA C-acyltransferase (docosanoyl-CoA), EC 2.3.1.16
   CoA + 3-oxotetracosanoyl-CoA → acetyl-CoA + docosanoyl-CoA  (peroxisome)
   Genes: RHTO_00300 or RHTO_02848 or RHTO_07118
   Note: Included by getModelFromHomology

59. acyl-CoA oxidase (docosanoyl-CoA), EC 1.3.3.6
   oxygen + docosanoyl-CoA → hydrogen peroxide + trans-docos-2-enoyl-CoA  (peroxisome)
   Genes: RHTO_03890
   Note: Included by getModelFromHomology

60. acetyl-CoA C-acyltransferase (cis-tetradec-7-enoyl-CoA), EC 2.3.1.16
   CoA + 3-oxo-cis-hexadec-9-enoyl-CoA → acetyl-CoA + cis-tetradec-7-enoyl-CoA  (peroxisome)
   Genes: RHTO_00300 or RHTO_02848 or RHTO_07118
   Note: Included by getModelFromHomology

61. acyl-CoA oxidase (cis-tetradec-7-enoyl-CoA), EC 1.3.3.6
   oxygen + cis-tetradec-7-enoyl-CoA → hydrogen peroxide + trans-2,cis-7-tetradecadienoyl-CoA  (peroxisome)
   Genes: RHTO_03890
   Note: Included by getModelFromHomology

62. acetyl-CoA C-acyltransferase (cis-dodec-5-enoyl-CoA), EC 2.3.1.16
   CoA + 3-oxo-cis-tetradec-7-enoyl-CoA → acetyl-CoA + cis-dodec-5-enoyl-CoA  (peroxisome)
   Genes: RHTO_00300 or RHTO_02848 or RHTO_07118
   Note: Included by getModelFromHomology

63. acyl-CoA oxidase (cis-dodec-5-enoyl-CoA), EC 1.3.3.6
   oxygen + cis-dodec-5-enoyl-CoA → hydrogen peroxide + trans-2,cis-5-dodecadienoyl-CoA  (peroxisome)
   Genes: RHTO_03890
   Note: Included by getModelFromHomology

64. acetyl-CoA C-acyltransferase (cis-dec-3-enoyl-CoA), EC 2.3.1.16
   CoA + 3-oxo-cis-dodec-5-enoyl-CoA → acetyl-CoA + cis-dec-3-enoyl-CoA  (peroxisome)
   Genes: RHTO_00300 or RHTO_02848 or RHTO_07118
   Note: Included by getModelFromHomology

65. acetyl-CoA C-acyltransferase (cis-hexadec-7-enoyl-CoA), EC 2.3.1.16
   CoA + 3-oxo-cis-octadec-9-enoyl-CoA → acetyl-CoA + cis-hexadec-7-enoyl-CoA  (peroxisome)
   Genes: RHTO_00300 or RHTO_02848 or RHTO_07118
   Note: Included by getModelFromHomology

66. acyl-CoA oxidase (cis-hexadec-7-enoyl-CoA), EC 1.3.3.6
   oxygen + cis-hexadec-7-enoyl-CoA → hydrogen peroxide + trans-2,cis-7-hexadecadienoyl-CoA  (peroxisome)
   Genes: RHTO_03890
   Note: Included by getModelFromHomology

67. acetyl-CoA C-acyltransferase (cis-tetradec-5-enoyl-CoA), EC 2.3.1.16
   CoA + 3-oxo-cis-hexadec-7-enoyl-CoA → acetyl-CoA + cis-tetradec-5-enoyl-CoA  (peroxisome)
   Genes: RHTO_00300 or RHTO_02848 or RHTO_07118
   Note: Included by getModelFromHomology

68. acyl-CoA oxidase (cis-tetradec-5-enoyl-CoA), EC 1.3.3.6
   oxygen + cis-tetradec-5-enoyl-CoA → hydrogen peroxide + trans-2,cis-5-tetradecadienoyl-CoA  (peroxisome)
   Genes: RHTO_03890
   Note: Included by getModelFromHomology

69. acetyl-CoA C-acyltransferase (cis-dodec-3-enoyl-CoA), EC 2.3.1.16
   CoA + 3-oxo-cis-tetradec-5-enoyl-CoA → acetyl-CoA + cis-dodec-3-enoyl-CoA  (peroxisome)
   Genes: RHTO_00300 or RHTO_02848 or RHTO_07118
   Note: Included by getModelFromHomology

Genes: RHTO_00300, RHTO_02848, RHTO_07118, RHTO_03890, RHTO_01116, RHTO_02657, RHTO_05562, RHTO_03657, RHTO_05958, RHTO_03911